MNXR175020: xenobiotic-transporting ATPase

Reaction: H(+) (MNXM1) [side 1] + ADP (MNXM40333) [side 1] + Gaudimycin A (MNXM54783) [side 2] + phosphate (MNXM9) [side 1] = ATP (MNXM3) [side 1] + Gaudimycin A (MNXM54783) [side 1] + H2O (WATER) [side 1]
Mass and charge balanced. Transport between compartments.
Compounds:
- H(+) (MNXM1; mnx:PROTON), H, charge 1, SMILES [H+]
- ADP (MNXM40333; chebi:456216), C10H12N5O10P2, charge -3, SMILES NC1=NC=NC2=C1N=CN2[C@@H]1O[C@H](COP(=O)([O-])OP(=O)([O-])[O-])[C@@H](O)[C@H]1O
- Gaudimycin A (MNXM54783; chebi:219499), C19H16O6, charge 0, SMILES CC1=CC(=O)[C@]2(O)C3=C(CC[C@]2(O)C1)C(=O)C1=C(C=CC=C1O)C3=O
- phosphate (MNXM9; chebi:43474), HO4P, charge -2, SMILES [H]OP(=O)([O-])[O-]
- ATP (MNXM3; chebi:30616), C10H12N5O13P3, charge -4, SMILES NC1=NC=NC2=C1N=CN2[C@@H]1O[C@H](COP(=O)([O-])OP(=O)([O-])OP(=O)([O-])[O-])[C@@H](O)[C@H]1O
- H2O (WATER; mnx:WATER), H2O, charge 0, SMILES [H]O[H]
EC numbers: 3.6.3.44 (Transferred entry: 7.6.2.2)

The same reaction in each source database:
- ModelSEED rxn18717 (xenobiotic-transporting ATPase; 3.6.3.44-RXN.ce.metaexp.CPD-12940_CPD-12940; ATP phosphohydrolase (steroid-exporting); ATP phosphohydrolase (xenobiotic-exporting); MDR protein; P-glycoprotein; PDR protein; multidrug-resistance protein; pleiotropic-drug-resistance protein; steroid-transporting ATPase): H2O [inside] + ATP [inside] + gaudimycin A [inside] = ADP [inside] + Phosphate [inside] + H+ [inside] + gaudimycin A [outside]
